Ttk69 as a central node of a transcriptional regulatory network coordinating terminal cell fate acquisition and the arrest of cell proliferation
Shaping of Drosophila Neural Cell Lineages Through Coordination of Cell Proliferation and Cell Fate by the BTB-ZF Transcription Factor Tramtrack-69. Françoise Simon, et al. Genetics. 2019 Jul;212(3):773-788. PMC6614892, F8

Ttk69 as a central node of a transcriptional regulatory network coordinating terminal cell fate acquisition and the arrest of cell proliferation. In response to Notch pathway activation (), Ttk69 (1) downregulates CycE expression inducing transition from a mitotic to endocycle mode of the cell cycle, and (2) downregulates ham and upregulates Su(H) expression. Downregulation of ham expression prevents the acquisition of neural fate induced by the combined action of Seq (Sequoia) and Ham (; ). Upregulation of Su(H) expression allows the terminal differentiation of socket cells.

Automatic matches of the figure's words to Drosophila melanogaster gene names (unchecked): ham, seq, CycE, Su(H)
